lanosterol biosynthesis

Organism: Homo sapiens
Source: HumanCyc (Pathway Commons 12) PWY-6132

Sterols are ubiquitous components that play a key role in controlling fluidity and flexibility of their cell membranes. lanosterol is a tetracyclic triterpenoid, which is the compound from which all sterols are derived. Lanosterol is an intermediate in the synthesis of cholesterol and ergosterol, respectively. The enzyme that catalyzes the conversion of epoxysqualene to lanosterol is hs08480-monomer, also known as 2,3-oxidosqualene-lanosterol cyclase. The polycyclization cascade of epoxysqualene is one of the most complicated biochemical reactions catalyzed by a single protein. It leads to the formation of new carbon-carbon bonds with accurate regio- and stereochemical specificities (PMID 12120044).

Steps:

Step 1: (3S)-2,3-epoxy-2,3-dihydrosqualene = lanosterol
The IC50 for the inhibitor Ro 48-8071 was 8.0 nM for the recombinant enzyme and 6.5 nM for the human liver microsome activity. The KD for the recombinant enzyme was 140 nM (PMID 14766201).
Reaction: (3S)-2,3-epoxy-2,3-dihydrosqualene → lanosterol
Takes place in: cytosol
Enzyme or catalyst: lanosterol synthase (LSS) [endoplasmic reticulum] (EC 5.4.99.7)
Where:
  (3S)-2,3-epoxy-2,3-dihydrosqualene = (S)-2,3-epoxysqualene
PMID: 14766201

Genes (1): LSS